RHEA:27754: D-lactate dehydratase

Enzyme classification: EC 4.2.1.130, D-lactate dehydratase
Equation: methylglyoxal + H2O = (R)-lactate + H(+)
Left side:
- methylglyoxal: CHEBI:17158; formula C3H4O2, charge 0; SMILES CC(=O)C=O
- H2O [water]: CHEBI:15377; formula H2O, charge 0; SMILES O
Right side:
- (R)-lactate: CHEBI:16004; formula C3H5O3, charge -1; SMILES C[C@@H](O)C(=O)[O-]
- H(+) [hydron]: CHEBI:15378; formula H, charge 1; SMILES [H+]
Reaction SMILES (left to right): [H]C(=O)C(C)=O.[H]O[H]>>C[C@@H](O)C(=O)[O-].[H+]
Status: approved, chemically balanced.
Gene Ontology function: GO:0019172 glyoxalase III activity
Cross-references: EcoCyc GLYOXIII-RXN; MetaCyc GLYOXIII-RXN; KEGG R09796

Enzymes curated in Swiss-Prot (14 proteins, 5 organisms):
- Caenorhabditis elegans: djr-1.2, Glutathione-independent glyoxalase DJR-1.2 (O16228; experimental; PMID:22523093); djr-1.1, Glutathione-independent glyoxalase DJR-1.1 (P90994; experimental; PMID:22523093)
- Candida albicans (strain SC5314 / ATCC MYA-2876) (Yeast): GLX3, Glyoxalase 3 (Q5AF03; experimental; PMID:24302734)
- Escherichia coli (strain K12): hchA, Protein/nucleic acid deglycase 1 (P31658; experimental; PMID:21696459, PMID:7848303)
- Saccharomyces cerevisiae (strain ATCC 204508 / S288c) (Baker's yeast): HSP31, Glutathione-independent glyoxalase HSP31 (Q04432; experimental; PMID:24302734, PMID:24758716); SNO4, Probable glutathione-independent glyoxalase SNO4 (Q04902; by similarity); HSP33, Probable glutathione-independent glyoxalase HSP33 (Q08914; by similarity); HSP32, Probable glutathione-independent glyoxalase HSP32 (Q08992; by similarity)
- Schizosaccharomyces pombe (strain 972 / ATCC 24843) (Fission yeast): hsp3103, Probable glutathione-independent glyoxalase hsp3103 (O43084; by similarity); hsp3101, Glutathione-independent glyoxalase hsp3101 (O74914; experimental; PMID:24758716); hsp3102, Glutathione-independent glyoxalase hsp3102 (Q09675; experimental; PMID:24758716); hsp3105, Putative glutathione-independent glyoxalase hsp3105 (Q09918; by similarity); hsp3104, Probable glutathione-independent glyoxalase hsp3104 (Q10092; by similarity); hsp3106, Glutathione-independent glyoxalase DJ-1 (Q10356; experimental; PMID:24302734, PMID:24758716)

Literature: PMID:24302734, PMID:24758716
